MNXR197772: Squalene synthase

Reaction: 2 diphosphate (MNXM11) + squalene (MNXM1363956) + 5 H(+) (MNXM1) + NADP(+) (MNXM5) = 2 farnesyl diphosphate (MNXM1363834) + NADPH (MNXM738702)
Mass and charge balanced.
EC numbers: 2.5.1.21 (squalene synthase)

The same reaction in each source database:
- BiGG SQLS (Squalene synthase): Nicotinamide adenine dinucleotide phosphate + 2 Diphosphate + Squalene C30H50 = 2 Farnesyl diphosphate + H+ + Nicotinamide adenine dinucleotide phosphate - reduced
- BiGG SQLSr (Squalene synthase): Nicotinamide adenine dinucleotide phosphate + Squalene C30H50 + 2 Diphosphate = H+ + Nicotinamide adenine dinucleotide phosphate - reduced + 2 Farnesyl diphosphate
- SABIO-RK 5806: H+ + NADPH + 2 trans,trans-Farnesyl diphosphate = NADP+ + 2 Diphosphate + Squalene
